TENM3 (Homo sapiens): relations recorded in Comparative Toxicogenomics Database
Gene-to-gene relations here were derived automatically, often by joining two papers through a shared chemical. They need not mean that one gene acts on the other.

TENM3 has its state changed by AQP7 [PMID 11972053, 32406909]; AQP9 [PMID 11972053, 19341753, 32406909]; AS3MT [PMID 28537708, 32406909]; CTSL [PMID 23968587, 32406909]; GSTO1 [PMID 16930657, 32406909]; PNP [PMID 12928150, 19248796, 32406909]; SLCO1B1 [PMID 16479312, 32406909].
TENM3 is affected by 17beta-estradiol [PMID 19619570, 21185374, 29458080]; 2,2',4,4',5,5'-hexachlorobiphenyl [PMID 23146750]; 2,3,7,8-tetrachlorodibenzodioxine [PMID 19619570, 33387578]; 2,4,6-tribromophenol [PMID 31675489]; 2,4-dibromophenyl 2,4,6-tribromophenyl ether [PMID 31675489]; 2-methylcholine [PMID 21179406]; 3,3',4,4',5-pentachlorobiphenyl [PMID 23146750]; 3,3',5,5'-tetrabromobisphenol A [PMID 31675489]; 4,4'-sulfonyldiphenol [PMID 25912373, 31601247]; CGP 52608 [PMID 28238834]; N(alpha)-methyl-L-tryptophan [PMID 31054353]; aflatoxin B1 [PMID 27153756, 30157460]; all-trans-retinoic acid [PMID 21934132]; aristolochic acid A [PMID 33212167]; arsenite(3-) [PMID 32406909]; benzo[a]pyrene [PMID 27901495, 30157460]; benzo[a]pyrene diol epoxide I [PMID 20382639]; benzo[e]pyrene [PMID 30157460]; bisphenol A [PMID 23146750, 25181051, 31601247]; bisphenol F [PMID 31601247]; butanal [PMID 26079696]; cadmium atom [PMID 35301059]; calcitriol [PMID 26485663]; cisplatin [PMID 27392435]; decabromodiphenyl ether [PMID 31675489].
TENM3 is affected by doxorubicin [PMID 29803840]; fulvestrant [PMID 31601247]; menadione [PMID 20044591]; methapyrilene [PMID 30157460]; methylarsonous acid [PMID 24625837]; nickel sulfate [PMID 22714537]; paracetamol [PMID 29067470]; perfluorooctanoic acid [PMID 23146750]; sodium arsenite [PMID 22714537, 25270620]; tris(2-butoxyethyl) phosphate [PMID 29024780]; valproic acid [PMID 17292431, 25979313, 29154799]; vorinostat [PMID 27188386].
TENM3 is in a complex with G3BP1; RORA.